Relations of Homo sapiens ENTPD5 in HumanCyc, through Pathway Commons
These relations were computed from reaction records, so a cited paper may support only one of the underlying steps.

ENTPD5 catalyses a step that follows the step catalysed by AK3; AK4; DCK [PMID 1406603]; NTPCR [PMID 17291528].
ENTPD5 controls consumption of nucleoside 5'-diphosphate(3-).
ENTPD5 controls production of mononucleotide.